Curated chemical-gene interactions, Comparative Toxicogenomics Database
Organism: organism not stated

The compound results in decreased activity of protein:
- RAF1 (PMID 22258905)

Compound: N-(5-(3-dimethylaminobenzamido)-2-methylphenyl)-4-hydroxybenzamide (MeSH C121825)
